Reaction class: C1b-C1x:O2b+*-*+C1y:C1y-C5x; C1y-C1y:O2x+*-*+C1x:C1y+O1a-C1y+O1a; C1y-C5x:*-*:C1b+C1y+O2x-C1x+C1y+O5x; O2x-O5x:C1y-*:C1y-C5x
KEGG reaction class RC02334 (atom-type changes at the reaction centre, the different atoms and the matched atoms)

Substrate-product pairs:
  D-Glucose 6-phosphate / 2-Deoxy-scyllo-inosose

Reactions:
  D-Glucose 6-phosphate <=> 2-Deoxy-scyllo-inosose + Orthophosphate (R08617)
